Pathway figure: Shining light on the Alphaproteobacterial general stress response
Paper: Shining light on the Alphaproteobacterial general stress response. Igor Dikiy, et al. Mol Microbiol. ;112(2):438-441. PMC6703917, F1
Possible Homo sapiens genes, matched automatically to the figure's text: MCM8, TNFSF14, SOD2, SOD1, SOD3

Caption: The GSR in Alphaproteobacteria is regulated by the sigma factor EcfG, which is sequestered by the anti-sigma factor NepR in the inactive state (top). Activation of the pathway via phosphorylation of the response regulator PhyR (bottom) leads to freeing of the sigma-like domain of PhyR, which titrates NepR away from EcfG, allowing it to bind to EcfG binding sequences in the genome and turn on transcription of multiple genes.
